pre-mRNA-splicing factor ATP-dependent RNA helicase DHX16
KEGG ortholog K12813
Symbol: DHX16
EC: 5.6.2.6

Pathways
- Spliceosome (map03040)

Diseases
- Neuromuscular oculoauditory syndrome (H02745)

Functional classification
- KEGG Orthology (KO) > Brite Hierarchies > Protein families: genetic information processing > Spliceosome
- Enzymes > 5. Isomerases > 5.6  Isomerases altering macromolecular conformation > 5.6.2  Enzymes altering nucleic acid conformation > 5.6.2.6  RNA 3'-5' helicase
- Spliceosome > Complex B > U4/U6.U5 tri-snRNP components > U4/U6.U5 tri-snRNP related factors

Genes in model organisms
- Homo sapiens (human): DHX16
- Mus musculus (house mouse): Dhx16
- Drosophila melanogaster (fruit fly): l(2)37Cb
- Caenorhabditis elegans (nematode): mog-4
- Arabidopsis thaliana (thale cress): ESP3, MEE29, AT4G16680
- Rattus norvegicus (rat): Dhx16
- Danio rerio (zebrafish): dhx16
- Schizosaccharomyces pombe (fission yeast): cdc28
- Oryza sativa japonica (Japanese rice): 4338675, 4345304

Cross-references
- GO: 0034458

References
- Gencheva M et al. Nuclear retention of unspliced pre-mRNAs by mutant DHX16/hPRP2, a spliceosomal DEAH-box protein. J Biol Chem 285:35624-32 (2010) doi:10.1074/jbc.M110.122309
- Puoti A and Kimble J. The hermaphrodite sperm/oocyte switch requires the Caenorhabditis elegans homologs of PRP2 and PRP22. Proc Natl Acad Sci U S A 97:3276-81 (2000) doi:10.1073/pnas.97.7.3276
